One subsystem of Bordbar2011_TissueSpecific-Myocyte_MetablicNetwork (BioModels MODEL1111070002), a genome-scale metabolic model of Homo sapiens: 1 reaction and 1 gene.

reaction | equation | compartment | EC | gene rule | PMID
acyl-CoA dehydrogenase (butanoyl-CoA C4:0CoA) | Butanoyl-CoA (C4:0CoA) + FAD <=> trans-But-2-enoyl-CoA + FADH2 | mitochondrion | - | NM_000017.2 | -

Subsystem: Butanoate Metabolism